Reaction: 1,1,1-Trichloro-2,2-bis(4-chlorophenyl)ethane <-> HCl + 1,1-Dichloro-2,2-bis(4-chlorophenyl)ethylene (SABIO-RK)